MNXR172030: pyrethroid hydrolase

Reaction: trans-Cypermethrin (MNXM1099598) + H2O (WATER) = 3-(2,2-dichlorovinyl)-2,2-dimethylcyclopropanecarboxylic acid (MNXM1105845) + cyanide (MNXM1107738) + 3-phenoxybenzaldehyde (MNXM164269)
Not balanced or not checked.
Compounds:
- trans-Cypermethrin (MNXM1099598; sabiorkM:29870)
- H2O (WATER; mnx:WATER), H2O, charge 0, SMILES [H]O[H]
- 3-(2,2-dichlorovinyl)-2,2-dimethylcyclopropanecarboxylic acid (MNXM1105845; chebi:39308), C8H10Cl2O2, charge 0, SMILES CC1(C)C(C=C(Cl)Cl)C1C(=O)O
- cyanide (MNXM1107738; chebi:17514), CN, charge -1, SMILES [C-]#N
- 3-phenoxybenzaldehyde (MNXM164269; envipathM:d817c31c-d879-44c8-913d-2963d42f8203/compound/d94ed552-9090-4e9b-ae65-96a9f3b542a8), C13H10O2, charge 0, SMILES O=CC1=CC=CC(OC2=CC=CC=C2)=C1
EC numbers: 3.1.1.88 (pyrethroid hydrolase)

The same reaction in each source database:
- SABIO-RK 14123: H2O + trans-Cypermethrin = Cyanide + trans-Dichlorochrysanthemic acid + 3-Phenoxybenzaldehyde
